Ortholog: iduronate 2-sulfatase
KEGG ortholog K01136
Symbol: IDS
EC: 3.1.6.13

Reactions catalysed:
G13034 + H2O <=> G13035 + Sulfate (R07812)
G13041 + H2O <=> G13042 + Sulfate (R07821)

Pathways:
Glycosaminoglycan degradation (map00531)
Metabolic pathways (map01100)
Lysosome (map04142)

Modules:
Dermatan sulfate degradation (M00076)
Heparan sulfate degradation (M00078)

Diseases:
Mucopolysaccharidosis type II (H00129)
Mucopolysaccharidosis (H00421)

Functional classification:
Enzymes > 3. Hydrolases > 3.1  Acting on ester bonds > 3.1.6  Sulfuric-ester hydrolases > 3.1.6.13  iduronate-2-sulfatase

Genes in model organisms:
Homo sapiens (human): IDS
Mus musculus (house mouse): Ids
Drosophila melanogaster (fruit fly): Ids
Rattus norvegicus (rat): Ids
Danio rerio (zebrafish): ids

Cross-references:
GO: 0004423

References:
Coronado-Pons I et al. Identification of iduronate-2-sulfatase in mouse pancreatic islets. Am J Physiol Endocrinol Metab 287:E983-90 (2004) doi:10.1152/ajpendo.00528.2003
